Pathway figure: Plastid protein degradation and cpUPR
Paper: Proteostasis and protein quality control in chloroplasts: mechanisms and novel insights related to protein mislocalization. Nicolaj Jeran, et al. J Exp Bot. 2025 Oct 01;76(15). PMC12485368, F2

Caption: Plastid protein degradation and cpUPR. Protein misfolding, triggered by environmental stress, ageing, or mislocalization, leads to the formation of aggregates and activation of the chloroplast unfolded protein response (cpUPR). Protease complexes such as CLP and FTSH play a key role in degrading faulty proteins. Sites of reactive oxygen species (ROS) production are indicated. While studies in mitochondria suggest that peptides derived from protein degradation may function as signalling molecules, chloroplast peptide transporters have yet to be identified. Cytosolic heat shock factors (HSFs), which regulate the cytosolic unfolded protein response (cytUPR), also contribute to cpUPR activation. Functional proteins are shown in blue, while faulty proteins are depicted in pink. Plastid-encoded protein subunit ClpP1 is highlighted in bold, and signalling mediators, such as the retrograde signalling factor EX1, are marked in yellow. The EX1-mediated signalling pathway triggers the expression of singlet oxygen-responsive genes (SORGs) in the nucleus, eventually leading to programmed cell death
